GRIN1+GRIN2B
Organism: Homo sapiens
Identifier: complex of Q05586_Q13224

Regulation collected from pathway and interaction resources:
- GLS2+SLC17A6 complex acts on GRIN1+GRIN2B [CellChatDB, CellPhoneDB; PMID 24155668, 31776169, 32594024]
- GLS2+SLC17A7 complex acts on GRIN1+GRIN2B [CellChatDB, CellPhoneDB; PMID 24155668, 31776169, 32594024]
- GLS2+SLC17A8 complex acts on GRIN1+GRIN2B [CellChatDB, CellPhoneDB; PMID 24155668, 31776169, 32594024]
- GLS2+SLC1A1 complex acts on GRIN1+GRIN2B [CellChatDB, CellPhoneDB; PMID 24155668, 31776169, 32594024]
- GLS2+SLC1A2 complex acts on GRIN1+GRIN2B [CellChatDB, CellPhoneDB; PMID 24155668, 31776169, 32594024]
- GLS2+SLC1A3 complex acts on GRIN1+GRIN2B [CellChatDB, CellPhoneDB; PMID 24155668, 31776169, 32594024]
- GLS2+SLC1A6 complex acts on GRIN1+GRIN2B [CellChatDB, CellPhoneDB; PMID 24155668, 31776169, 32594024]
- GLS2+SLC1A7 complex acts on GRIN1+GRIN2B [CellChatDB, CellPhoneDB; PMID 24155668, 31776169, 32594024]
- GLS+SLC17A6 complex acts on GRIN1+GRIN2B [CellChatDB, CellPhoneDB; PMID 24155668, 31776169, 32594024]
- GLS+SLC17A7 complex acts on GRIN1+GRIN2B [CellChatDB, CellPhoneDB; PMID 24155668, 31776169, 32594024]
- GLS+SLC17A8 complex acts on GRIN1+GRIN2B [CellChatDB, CellPhoneDB; PMID 24155668, 31776169, 32594024]
- GLS+SLC1A1 complex acts on GRIN1+GRIN2B [CellChatDB, CellPhoneDB; PMID 24155668, 31776169, 32594024]
- GLS+SLC1A2 complex acts on GRIN1+GRIN2B [CellChatDB, CellPhoneDB; PMID 24155668, 31776169, 32594024]
- GLS+SLC1A3 complex acts on GRIN1+GRIN2B [CellChatDB, CellPhoneDB; PMID 24155668, 31776169, 32594024]
- GLS+SLC1A6 complex acts on GRIN1+GRIN2B [CellChatDB, CellPhoneDB; PMID 24155668, 31776169, 32594024]
- GLS+SLC1A7 complex acts on GRIN1+GRIN2B [CellChatDB, CellPhoneDB; PMID 24155668, 31776169, 32594024]
- DLG3 (MAGUK scaffold protein DLG3) activates GRIN1+GRIN2B [SIGNOR; PMID 32904533]
- Signalling regulators without a cited paper, each activates GRIN1+GRIN2B: DLG4 [KEGG-MEDICUS]

Intercellular roles and location: cell surface, intracellular, ion channel, plasma membrane, receptor, transmembrane, transporter